Organism: Homo sapiens
Source: PhosphoSitePlus regulatory sites

Modified sites with a known effect (2):
- Y271 phosphorylation: DMSLDEAyRFVKEKR | function: molecular association, regulation; intracellular localization; phosphorylation; enzymatic activity, induced | process: transcription, inhibited; signaling pathway regulation | protein binding: JNK1 (effect not reported); P38A (induced) | note: dephosphorylates p38 MAPK or JNK, regulates MAPK signaling | PMID 36272649
- S446 phosphorylation: TNKLCQFsPVQELSE | function: protein stabilization | PMID 15689616

Protein: DUSP16 (dual specificity phosphatase 16)
Protein type: EC 3.1.3.16; EC 3.1.3.48; PHOSPHATASE; Protein phosphatase, dual-specificity
UniProt: Q9BY84
